Organism: Escherichia coli (strain UTI89 / UPEC)

Sub-pathway: (S)-tetrahydrodipicolinate from L-aspartate
Step 4 of 4: 4-hydroxy-tetrahydrodipicolinate reductase, gene dapB (UTI89_C0034), UniProt Q1RGH0, EC 1.17.1.8
  (S)-2,3,4,5-tetrahydrodipicolinate + NAD(+) + H2O = (2S,4S)-4-hydroxy-2,3,4,5-tetrahydrodipicolinate + NADH + H(+) [RHEA:35323]
  (S)-2,3,4,5-tetrahydrodipicolinate + NADP(+) + H2O = (2S,4S)-4-hydroxy-2,3,4,5-tetrahydrodipicolinate + NADPH + H(+) [RHEA:35331]
  Location: Cytoplasm
  Evidence for the pathway: by sequence model

Sub-pathway: LL-2,6-diaminopimelate from (S)-tetrahydrodipicolinate (succinylase route)
Step 1 of 3: 2,3,4,5-tetrahydropyridine-2,6-dicarboxylate N-succinyltransferase, gene dapD (UTI89_C0180), UniProt Q1RG24, EC 2.3.1.117
  (S)-2,3,4,5-tetrahydrodipicolinate + succinyl-CoA + H2O = (S)-2-succinylamino-6-oxoheptanedioate + CoA [RHEA:17325]
  Location: Cytoplasm
  Evidence for the pathway: by sequence model
Step 3 of 3: Succinyl-diaminopimelate desuccinylase, gene dapE (UTI89_C2798), UniProt Q1R8Q6, EC 3.5.1.18
  N-succinyl-(2S,6S)-2,6-diaminopimelate + H2O = (2S,6S)-2,6-diaminopimelate + succinate [RHEA:22608]
  Cofactors: Zn(2+), Co(2+)
  Function: Catalyzes the hydrolysis of N-succinyl-L,L-diaminopimelic acid (SDAP), forming succinate and LL-2,6-diaminopimelate (DAP), an intermediate involved in the bacterial biosynthesis of lysine and meso-diaminopimelic acid, an essential component of bacterial cell walls.
  Evidence for the pathway: by sequence model

Pathway: L-lysine biosynthesis via DAP pathway (amino-acid biosynthesis) in Escherichia coli (strain UTI89 / UPEC).
